Glycogen biosynthesis in Gemmatimonas aurantiaca (strain DSM 14586 / JCM 11422 / NBRC 100505 / T-27)

Class: Glycan biosynthesis

Member: Glucose-1-phosphate adenylyltransferase, gene glgC (GAU_3204), UniProt C1ACL9, EC 2.7.7.27
  alpha-D-glucose 1-phosphate + ATP + H(+) = ADP-alpha-D-glucose + diphosphate [RHEA:12120]
  Function: Involved in the biosynthesis of ADP-glucose, a building block required for the elongation reactions to produce glycogen. Catalyzes the reaction between ATP and alpha-D-glucose 1-phosphate (G1P) to produce pyrophosphate and ADP-Glc.
  Evidence for the pathway: by sequence model
